Reaction: duvoglustat [side 1] = duvoglustat [side 2]
Mass and charge balanced. Transport between compartments.
Compounds:
- duvoglustat (MNXM734136; chebi:44369), C6H13NO4, charge 0, SMILES OC[C@H]1NC[C@H](O)[C@@H](O)[C@@H]1O

The same reaction in each source database:
- ModelSEED: Deoxynojirimycin [outside] = Deoxynojirimycin [inside]

Names: TRANS-RXNAVI-26433.ce.brachyexp.1-DEOXYNOJIRIMYCIN_1-DEOXYNOJIRIMYCIN

Source identifiers: ModelSEED rxn29367
MetaNetX MNXR178704
